# PLC1, putative phosphoinositide phospholipase C 3 (Arabidopsis thaliana)

Lipid-related gene in the LIPID MAPS Proteome Database (LMP010847). Gene ID 830010. UniProt Q56W08.

Synonyms: ATPLC1; phospholipase C1; PLC1
EC Number: 3.1.4.11
Summary: Encodes a putative phosphoinositide-specific phospholipase C. There are two genes called ATPLC1, one corresponding to AT4g38530 (this one) and one corresponding to AT5g58670.
Catalytic Activity: 1-phosphatidyl-1D-myo-inositol 4,5- bisphosphate + H(2)O = 1D-myo-inositol 1,4,5-trisphosphate + diacylglycerol.
Cofactor: Name=Ca(2+); Xref=ChEBI:CHEBI:29108;
Function: The production of the second messenger molecules diacylglycerol (DAG) and inositol 1,4,5-trisphosphate (IP3) is mediated by activated phosphatidylinositol-specific phospholipase C enzymes. {ECO:0000269 Ref.6}.
Induction: Not induced by environmental stresses such as dehydration, salinity and low temperature.
Similarity: Contains 1 C2 domain. {ECO:0000255 PROSITE- ProRule:PRU00041}.
Similarity: Contains 1 EF-hand domain. {ECO:0000305}.
Similarity: Contains 1 PI-PLC X-box domain. {ECO:0000255 PROSITE- ProRule:PRU00270}.
Similarity: Contains 1 PI-PLC Y-box domain. {ECO:0000255 PROSITE- ProRule:PRU00271}.
Subcellular Location: Cell membrane {ECO:0000250}; Peripheral membrane protein {ECO:0000250}.
Tissue Specificity: Expressed in leaves, roots and siliques, but not in flowers. {ECO:0000269 Ref.6}.
KEGG pathways: Inositol phosphate metabolism
Reactome pathways: Fatty Acids bound to GPR40 (FFAR1) regulate insulin secretion; GPVI-mediated activation cascade; Signaling by FGFR1 fusion mutants
GO function: calcium ion binding (IEA); phosphatidylinositol phospholipase C activity (IEA); signal transducer activity (IEA)
GO process: intracellular signal transduction (IEA); lipid catabolic process (IEA)
GO component: plasma membrane (IEA)
Domains: C2 domain; EF-hand domain pair; PLC-like phosphodiesterase, TIM beta/alpha-barrel domain; Phosphoinositide phospholipase C family; Phospholipase C, phosphatidylinositol-specific , X domain; Phospholipase C, phosphatidylinositol-specific, Y domain; Phospholipase C, phosphoinositol-specific, EF-hand-like